beta-leucine
Homo sapiens, Comparative Toxicogenomics Database, MeSH C027611

Effects on cell and tissue processes:
- [perfluorooctanoic acid affects leucine metabolic process] which results in decreased abundance of beta-leucine, in Neurons, Cell Line, Tumor (PMID 34029635)
